Curated chemical-gene interactions, Comparative Toxicogenomics Database
Organism: Homo sapiens

The compound results in decreased expression of mRNA:
- MT-ATP6, MT-ATP8, BCL2, CASP2, CASP3, CASP6, CASP7, CASP8, CASP9, UQCR11 (PMID 27732882)
- AIFM1, BIRC3, CD70, CRADD, IGF1R, TNFSF8 (PMID 28070108)
- COL5A2, ENOX1, FHIT, GNMT, IMMP2L, RRAD (PMID 35690182)
- ATP6V1A, ATP6V1B2, CTSB, LAMP1, TFEB (PMID 32702505)
- CLCN7, CTSD (PMID 34812491)

The compound results in increased expression of mRNA:
- BID, BIK, CD27, CYCS, FAS, FASLG, GADD45A, LTA, MCL1, PYCARD, TNF, TNFRSF11B, TNFRSF1A (PMID 28070108)
- BAX, COXFA4, SDHA (PMID 27732882)
- LIF, NECTIN4 (PMID 35690182)

The compound results in increased expression of protein:
- ATF4, CAMKK2, FIS1 (PMID 33651226)
- CYCS, TP53 (PMID 28070108)
- APAF1 (PMID 35149085)
- BAX (PMID 27732882)
- SQSTM1 (PMID 32702505)

The compound results in decreased expression of protein:
- ATP6V1B2, ATP8B2, BCL2, COX17, UQCRQ (PMID 27732882)
- MFN1 (PMID 35149085)
- MFN2 (PMID 33651226)
- TFEB (PMID 32702505)

The compound results in increased activity of protein:
- CASP3, CASP8, CASP9 (PMID 28070108)

The compound results in increased phosphorylation of protein:
- DDIT3, DNM1L, EIF2S1 (PMID 33651226)

The compound results in decreased phosphorylation of protein:
- EIF4EBP1, MTOR, STK11 (PMID 35149085)

The compound affects the expression of protein:
- COXFA4, SDHA (PMID 27732882)

The compound results in increased cleavage of protein:
- CASP9 (PMID 33651226)

The compound affects the expression of mRNA:
- COX17 (PMID 27732882)

The compound affects the localization of protein:
- DNM1L (PMID 35149085)

The compound results in increased lipidation of protein:
- MAP1LC3B (PMID 35149085)

Interactions in context:
- 3-methyladenine inhibits the reaction [Diosgenin inhibits the reaction [the compound results in increased expression of APAF1 protein]] (PMID 35149085)
- Diosgenin inhibits the reaction [the compound results in increased expression of APAF1 protein] (PMID 35149085)
- 4-phenylbutyric acid inhibits the reaction [the compound results in increased expression of ATF4 protein] (PMID 33651226)
- [4-phenylbutyric acid co-treated with the compound] results in decreased expression of ATF6 protein (PMID 33651226)
- ginsenoside Rb1 inhibits the reaction [the compound results in decreased expression of ATP6V1A mRNA] (PMID 34812491)
- ginsenoside Rb1 inhibits the reaction [the compound results in decreased expression of ATP6V1B2 mRNA] (PMID 34812491)
- 4-phenylbutyric acid inhibits the reaction [the compound results in increased expression of CAMKK2 protein] (PMID 33651226)
- 4-phenylbutyric acid inhibits the reaction [the compound results in increased expression of and results in increased cleavage of CASP12 protein] (PMID 33651226)
- the compound results in increased expression of and results in increased cleavage of CASP12 protein (PMID 33651226)
- the compound results in increased expression of and results in increased cleavage of and results in increased activity of CASP2 protein (PMID 27732882)
- quinoline-val-asp(OMe)-CH2-OPH inhibits the reaction [the compound results in increased activity of CASP2 protein] (PMID 27732882)
- the compound results in increased expression of and results in increased cleavage of CASP3 protein (PMID 27732882)
- Diosgenin inhibits the reaction [the compound results in increased activity of CASP3 protein] (PMID 35149085)
- the compound results in increased expression of and results in increased activity of CASP6 protein (PMID 27732882)
- quinoline-val-asp(OMe)-CH2-OPH inhibits the reaction [the compound results in increased activity of CASP6 protein] (PMID 27732882)
- the compound results in increased expression of and results in increased cleavage of CASP7 protein (PMID 27732882)
- the compound results in increased expression of and results in increased cleavage of and results in increased activity of CASP8 protein (PMID 27732882)
- quinoline-val-asp(OMe)-CH2-OPH inhibits the reaction [the compound results in increased activity of CASP8 protein] (PMID 27732882)
- 3-methyladenine inhibits the reaction [Diosgenin inhibits the reaction [the compound results in increased activity of CASP9 protein]] (PMID 35149085)
- 3-methyladenine inhibits the reaction [Diosgenin inhibits the reaction [the compound results in increased cleavage of CASP9 protein]] (PMID 35149085)
- 4-phenylbutyric acid inhibits the reaction [the compound results in increased cleavage of CASP9 protein] (PMID 33651226)
- the compound results in increased expression of and results in increased cleavage of and results in increased activity of CASP9 protein (PMID 27732882)
- the compound results in increased expression of and results in increased cleavage of CASP9 protein (PMID 35149085)
- Diosgenin inhibits the reaction [the compound results in increased activity of CASP9 protein] (PMID 35149085)
- Diosgenin inhibits the reaction [the compound results in increased cleavage of CASP9 protein] (PMID 35149085)
- Diosgenin promotes the reaction [the compound results in increased expression of CASP9 protein] (PMID 35149085)
- quinoline-val-asp(OMe)-CH2-OPH inhibits the reaction [the compound results in increased activity of CASP9 protein] (PMID 27732882)
- ginsenoside Rb1 inhibits the reaction [the compound results in decreased expression of CLCN7 mRNA] (PMID 34812491)
- 4-phenylbutyric acid inhibits the reaction [the compound results in increased expression of and affects the localization of CST3 protein] (PMID 33651226)
- the compound results in increased expression of and affects the localization of CST3 protein (PMID 33651226)
- ginsenoside Rb1 inhibits the reaction [the compound results in decreased expression of CTSB mRNA] (PMID 34812491)
- ginsenoside Rb1 inhibits the reaction [the compound results in decreased expression of CTSD mRNA] (PMID 34812491)
- 4-phenylbutyric acid inhibits the reaction [the compound results in increased phosphorylation of DDIT3 protein] (PMID 33651226)
- 4-phenylbutyric acid inhibits the reaction [the compound results in increased expression of and affects the localization of DNM1L protein] (PMID 33651226)
- 4-phenylbutyric acid inhibits the reaction [the compound results in increased phosphorylation of DNM1L protein] (PMID 33651226)
- the compound results in increased expression of and affects the localization of DNM1L protein (PMID 33651226)
- Diosgenin affects the reaction [the compound affects the localization of DNM1L protein] (PMID 35149085)
- 4-phenylbutyric acid inhibits the reaction [the compound results in increased expression of and results in increased phosphorylation of EIF2S1 protein] (PMID 33651226)
- the compound results in increased expression of and results in increased phosphorylation of EIF2S1 protein (PMID 33651226)
- 3-methyladenine inhibits the reaction [Diosgenin promotes the reaction [the compound results in decreased phosphorylation of EIF4EBP1 protein]] (PMID 35149085)
- Diosgenin promotes the reaction [the compound results in decreased phosphorylation of EIF4EBP1 protein] (PMID 35149085)
- 4-phenylbutyric acid inhibits the reaction [the compound results in increased expression of and results in increased phosphorylation of ERN1 protein] (PMID 33651226)
- the compound results in increased expression of and results in increased phosphorylation of ERN1 protein (PMID 33651226)
- 4-phenylbutyric acid inhibits the reaction [the compound results in increased expression of FIS1 protein] (PMID 33651226)
- Diosgenin inhibits the reaction [the compound results in increased expression of FIS1 protein] (PMID 35149085)
- [Coconut Oil co-treated with the compound analog] results in increased expression of HMGCR mRNA (PMID 30878531)
- ginsenoside Rb1 inhibits the reaction [the compound results in decreased expression of LAMP1 mRNA] (PMID 34812491)
- 3-methyladenine inhibits the reaction [[the compound co-treated with Diosgenin] results in increased lipidation of MAP1LC3B protein] (PMID 35149085)
- [the compound co-treated with Diosgenin] results in increased lipidation of MAP1LC3B protein (PMID 35149085)
- the compound inhibits the reaction [Diosgenin results in decreased lipidation of MAP1LC3B protein] (PMID 35149085)
- bafilomycin A1 promotes the reaction [[the compound co-treated with Diosgenin] results in increased lipidation of MAP1LC3B protein] (PMID 35149085)
- Diosgenin promotes the reaction [the compound results in increased lipidation of MAP1LC3B protein] (PMID 35149085)
- Diosgenin inhibits the reaction [the compound results in decreased expression of MFN1 protein] (PMID 35149085)
- 4-phenylbutyric acid inhibits the reaction [the compound results in decreased expression of MFN2 protein] (PMID 33651226)
- Diosgenin inhibits the reaction [the compound results in decreased expression of MFN2 protein] (PMID 35149085)
- 3-methyladenine inhibits the reaction [Diosgenin promotes the reaction [the compound results in decreased phosphorylation of MTOR protein]] (PMID 35149085)
- Diosgenin promotes the reaction [the compound results in decreased phosphorylation of MTOR protein] (PMID 35149085)
- 3-methyladenine inhibits the reaction [[Diosgenin co-treated with the compound] results in decreased phosphorylation of RPS6KB1 protein] (PMID 35149085)
- [Diosgenin co-treated with the compound] results in decreased phosphorylation of RPS6KB1 protein (PMID 35149085)
- 3-methyladenine promotes the reaction [the compound results in increased expression of SQSTM1 protein] (PMID 32702505)
- Chloroquine promotes the reaction [the compound results in increased expression of SQSTM1 protein] (PMID 32702505)
- ginsenoside Rb1 inhibits the reaction [the compound results in increased expression of SQSTM1 protein] (PMID 34812491)
- TFEB protein inhibits the reaction [the compound results in increased expression of SQSTM1 protein] (PMID 32702505)
- Diosgenin inhibits the reaction [the compound results in decreased phosphorylation of STK11 protein] (PMID 35149085)
- [ginsenoside Rb1 co-treated with the compound] affects the localization of TFEB protein (PMID 34812491)
- ginsenoside Rb1 inhibits the reaction [the compound results in decreased expression of TFEB mRNA] (PMID 34812491)
- 3-methyladenine inhibits the reaction [[Diosgenin co-treated with the compound] results in decreased phosphorylation of ULK1 protein] (PMID 35149085)
- [Diosgenin co-treated with the compound] results in decreased phosphorylation of ULK1 protein (PMID 35149085)

Effects on cell and tissue processes:
- the compound results in increased apoptotic nuclear changes, in HEK293 Cells (PMID 27732882)
- 4-phenylbutyric acid inhibits the reaction [the compound results in increased apoptotic process], in HEK293 Cells (PMID 33651226)
- the compound results in increased apoptotic process, in HEK293 Cells (PMID 33651226)
- the compound results in increased apoptotic process, in Hep G2 Cells (PMID 34812491)
- ginsenoside Rb1 inhibits the reaction [the compound results in increased apoptotic process], in Hep G2 Cells (PMID 34812491)
- [the compound affects autophagy] which results in decreased autolysosome, in Hep G2 Cells (PMID 34812491)
- ginsenoside Rb1 inhibits the reaction [[the compound affects autophagy] which results in decreased autolysosome], in Hep G2 Cells (PMID 34812491)
- [the compound affects autophagy] which results in increased autophagosome, in Hep G2 Cells (PMID 34812491)
- the compound results in increased autophagosome, in Hep G2 Cells (PMID 32702505)
- ginsenoside Rb1 inhibits the reaction [[the compound affects autophagy] which results in increased autophagosome], in Hep G2 Cells (PMID 34812491)
- the compound affects autophagy, in Hep G2 Cells (PMID 34812491)
- 3-methyladenine inhibits the reaction [Diosgenin inhibits the reaction [the compound results in increased cell death]], in HEK293 Cells (PMID 35149085)
- the compound results in increased cell death, in HEK293 Cells (PMID 35149085)
- Diosgenin inhibits the reaction [the compound results in increased cell death], in HEK293 Cells (PMID 35149085)
- 4-phenylbutyric acid inhibits the reaction [the compound affects cellular calcium ion homeostasis], in HEK293 Cells (PMID 33651226)
- the compound affects cellular calcium ion homeostasis, in HEK293 Cells (PMID 33651226)
- 3-methyladenine inhibits the reaction [Diosgenin inhibits the reaction [the compound results in decreased cellular metabolic process]], in HEK293 Cells (PMID 35149085)
- 4-phenylbutyric acid inhibits the reaction [the compound results in decreased cellular metabolic process], in HEK293 Cells (PMID 33651226)
- the compound results in decreased cellular metabolic process, in HEK293 Cells (PMID 33651226, 35149085)
- the compound results in decreased cellular metabolic process, in Hep G2 Cells (PMID 34812491)
- Diosgenin inhibits the reaction [the compound results in decreased cellular metabolic process], in HEK293 Cells (PMID 35149085)
- ginsenoside Rb1 inhibits the reaction [the compound results in decreased cellular metabolic process], in Hep G2 Cells (PMID 34812491)
- the compound results in decreased lysosomal lumen acidification, in Hep G2 Cells, Lysosomes (PMID 32702505)
- TFEB protein inhibits the reaction [the compound results in decreased lysosomal lumen acidification], in Hep G2 Cells, Lysosomes (PMID 32702505)
- the compound results in increased lysosomal lumen pH elevation, in Hep G2 Cells, Lysosomes (PMID 32702505)
- TFEB protein inhibits the reaction [the compound results in increased lysosomal lumen pH elevation], in Hep G2 Cells, Lysosomes (PMID 32702505)
- the compound results in decreased positive regulation of ATP biosynthetic process, in HEK293 Cells (PMID 27732882)
- the compound results in decreased positive regulation of cell population proliferation, in HEK293 Cells (PMID 28070108)
- the compound results in increased positive regulation of extrinsic apoptotic signaling pathway, in HEK293 Cells (PMID 28070108)
- the compound results in increased positive regulation of intrinsic apoptotic signaling pathway, in HEK293 Cells (PMID 28070108)
- the compound results in decreased positive regulation of mitochondrial membrane potential, in HEK293 Cells (PMID 27732882)
- the compound results in increased positive regulation of reactive oxygen species biosynthetic process, in HEK293 Cells (PMID 27732882, 28070108)
- the compound results in increased positive regulation of release of cytochrome c from mitochondria, in HEK293 Cells (PMID 27732882)
- the compound affects protein import into nucleus, in Hep G2 Cells (PMID 34812491)
- [the compound affects protein import into nucleus] which results in decreased import of TFEB protein, in Hep G2 Cells (PMID 34812491)
- ginsenoside Rb1 inhibits the reaction [[the compound affects protein import into nucleus] which results in decreased import of TFEB protein], in Hep G2 Cells (PMID 34812491)
- 3-methyladenine inhibits the reaction [[[the compound co-treated with Diosgenin] results in increased protein lipidation] which results in increased lipidation of MAP1LC3B protein], in HEK293 Cells (PMID 35149085)
- 3-methyladenine inhibits the reaction [the compound results in increased protein lipidation], in Hep G2 Cells (PMID 32702505)
- [the compound co-treated with Diosgenin] results in increased protein lipidation, in HEK293 Cells (PMID 35149085)
- [[the compound co-treated with Diosgenin] results in increased protein lipidation] which results in increased lipidation of MAP1LC3B protein, in HEK293 Cells (PMID 35149085)
- the compound inhibits the reaction [[Diosgenin results in decreased protein lipidation] which results in decreased lipidation of MAP1LC3B protein], in HEK293 Cells (PMID 35149085)
- the compound results in increased protein lipidation, in Hep G2 Cells (PMID 32702505, 34812491)
- the compound results in increased protein lipidation, in HEK293 Cells (PMID 35149085)
- [the compound results in increased protein lipidation] which results in increased lipidation of MAP1LC3B protein, in HEK293 Cells (PMID 35149085)
- bafilomycin A1 promotes the reaction [[[the compound co-treated with Diosgenin] results in increased protein lipidation] which results in increased lipidation of MAP1LC3B protein], in HEK293 Cells (PMID 35149085)
- [Chloroquine co-treated with the compound] results in increased protein lipidation, in Hep G2 Cells (PMID 32702505)
- Diosgenin promotes the reaction [[the compound results in increased protein lipidation] which results in increased lipidation of MAP1LC3B protein], in HEK293 Cells (PMID 35149085)
- ginsenoside Rb1 inhibits the reaction [the compound results in increased protein lipidation], in Hep G2 Cells (PMID 34812491)
- TFEB protein inhibits the reaction [the compound results in increased protein lipidation], in Hep G2 Cells (PMID 32702505)
- the compound results in increased regulation of cell cycle, in HEK293 Cells (PMID 28070108)
- 4-phenylbutyric acid inhibits the reaction [the compound affects regulation of mitochondrial membrane potential], in HEK293 Cells, Mitochondria (PMID 33651226)
- the compound affects regulation of mitochondrial membrane potential, in HEK293 Cells, Mitochondria (PMID 33651226)

Compound: alpha-Chlorohydrin (MeSH D000517)
